Summary of recent advancement toward heart regeneration
Leading progress in heart regeneration and repair. Vaibhav Deshmukh, et al. Curr Opin Cell Biol. ;61:79-85. PMC7376987, F2

Summary of recent advancement toward heart regeneration. A schematic representation of factors promoting (blue box) and inhibiting (pink box) cardiac regeneration. After an injury, scar area consists of unhealthy or dead cardiomyocytes, infiltrated with immune cells and repopulation of the scar are with fibroblast. Cardiomyocyte proliferation can be achieved through inhibition of Hippo pathway, expressing cell cycle regulators in cardiomyocytes, inhibition of thyroid hormone, manipulating extracellular matrix. Cardiac regeneration can also be achieved by activating heart resident macrophages, activation of Treg cell, increase in collateral artery and increased lymphogenesis.

Automatic matches of the figure's words to Homo sapiens gene names (unchecked): CXCR4, CXCL12, PITX2
